Arabidopsis thaliana: enzymatic reactions outside pathways, EC 1.17

Source: AraCyc

Reactions:
- a ribonucleoside diphosphate + a reduced thioredoxin => a 2'-deoxyribonucleoside 5'-diphosphate + an oxidized thioredoxin + H2O (EC 1.17.4.1; RIBONUCLEOSIDE-DIP-REDUCTI-RXN)
   enzyme: ribonucleoside diphosphate reductase, encoded by AT3G23580.1
- vitamin K 2,3-epoxide + a protein with reduced sulfide groups => phylloquinone + H2O + a protein with oxidized disulfide bonds (EC 1.17.4.4; 1.1.4.1-RXN)
   enzyme: vitamin-K-epoxide reductase (warfarin-sensitive), encoded by AT4G35760
- formate + NAD+ <=> CO2 + NADH (EC 1.17.1.9; 1.2.1.2-RXN)
   enzyme: formate dehydrogenase, encoded by AT5G14780
- ferroheme o + H2O + 2 oxidized electron acceptor => ferroheme a + 2 reduced electron acceptor (EC 1.17.99.9; RXN-18399)
   enzyme: heme a synthase, encoded by AT5G56090
- dTDP-2,6-dideoxy-D-glycero-hex-2-enos-4-ulose + NAD(P)H + 2 H+ => dTDP-4-dehydro-2,6-dideoxy-α-D-allose + NAD(P)+ (EC 1.17.1; RXN-12940)
   enzyme: enzyme, encoded by AT1G04420
- phylloquinone + a protein with reduced sulfide groups => phylloquinol + a protein with oxidized disulfide bonds (EC 1.17.4.4; RXN-19672)
   enzyme: vitamin-K-epoxide reductase (warfarin-sensitive), encoded by AT4G35760
